Compound: Metam-sodium
KEGG compound C18424
Also called: Carbam

[Properties]
* Formula: C2H4NS2. Na
* Exact mass: 128.9683
* Mol weight: 129.1796

[Classification]
* Pesticides > Pesticides > Fungicides > Dithiocarbamate fungicides

[Cross-references]
* CAS: 137-42-8
* PubChem: 124489098
* ChEBI: 81737
